Calcium
Drosophila melanogaster, Comparative Toxicogenomics Database, MeSH D002118

Calcium results in decreased activity of protein:
- bib (PMID 14990474)

Calcium affects the activity of protein:
- trpl (PMID 17190901)

Interactions in context:
- [avermectin results in increased abundance of Calcium] which results in increased expression of ABCB1 protein (PMID 23523950)
- [Cyclosporine results in decreased activity of ABCB1 protein] inhibits the reaction [avermectin results in increased abundance of Calcium] (PMID 23523950)
- Niflumic Acid inhibits the reaction [[avermectin results in increased abundance of Calcium] which results in increased expression of ABCB1 protein] (PMID 23523950)
- Verapamil inhibits the reaction [[avermectin results in increased abundance of Calcium] which results in increased expression of ABCB1 protein] (PMID 23523950)
- CA-ALPHA1D protein affects the transport of Calcium (PMID 18550721)
- CAC gene mutant form results in decreased import of Calcium (PMID 16820014)
- anethole promotes the reaction [OAMB protein results in increased transport of Calcium] (PMID 15986384)
- cinnamyl alcohol promotes the reaction [OAMB protein results in increased transport of Calcium] (PMID 15986384)
- Eugenol promotes the reaction [OAMB protein results in increased transport of Calcium] (PMID 15986384)
- OAMB protein results in increased transport of Calcium (PMID 15986384)

Effects on cell and tissue processes:
- Calcium inhibits the reaction [USP2 gene mutant form results in decreased pupation] (PMID 26756164)
